Kit receptor signaling pathway
Organism: Mus musculus. WikiPathways WP407.
This pathway was inferred from Homo sapiens pathway WP304(r21319)] with a 98% conversion rate.
Classified as: Stem Cell Factor signaling pathway

Kit is a receptor protein tyrosine kinase, which is a receptor for stem cell factor or kit ligand. Signaling through Kit is important for formation of red cells, lymphocytes, mast cells and platelets among others. Binding of Kit receptor to stem cell factor leads to an intracellular cascade of events that includes activation of PI 3-kinase, Src family kinases and PLC gamma. Activating mutations in the Kit receptor are associated with several human malignancies include leukemias, gastrointestinal stromal tumors and mastocytomas.

Source: NetPath http://www.netpath.org/pathways?path_id=NetPath_6

NetPath 6; cellmap:6 - Kit Receptor Signaling Pathway. The Kit Receptor signaling pathway was kindly reviewed by Imke Ehlers in Peter Besmer’s lab.  This cancer signaling pathway is available at Cancer Cell Map (http://cancer.cellmap.org) and NetPath (http://www.netpath.org) and is part of a collaborative project between the Computational Biology Center at Memorial Sloan-Kettering Cancer Center (http://cbio.mskcc.org), PandeyLab at Johns Hopkins University (http://pandeylab.igm.jhmi.edu) and Institute of Bioinformatics (http://www.ibioinformatics.org).  If you use this pathway, you must cite the Cancer Cell Map and NetPath websites until the pathway is published.

http://cancer.cellmap.org; http://www.netpath.org

Steps of the pathway (the order is not curated; it follows the arrows of the diagram):
1. Kitl leads to Kitl
2. Kit -- p85 complex
3. Kit leads to Stat5a
4. Kit leads to Prkca
5. p85 complex leads to Pik3r1
6. p85 complex leads to Pik3r2
7. Pik3r1 leads to Crk
8. Crk leads to Crk
9. Stat5a leads to Stat5b
10. Prkca leads to Kit
11. Kit -- D
12. Kit leads to Ptpn11
13. Kit -- Shc1
14. Kit leads to Grb2
15. Shc1 leads to Kit
16. Shc1 leads to Grb2
17. Grb2 leads to Sos1
18. Sos1 leads to Hras1
19. Hras1 leads to Raf1
20. Raf1 leads to Map2k1
21. Cbl leads to Pik3r1
22. Cbl -- Cbl
23. Socs1 leads to Vav1
24. Socs1 leads to Vav2
25. Crkl leads to Cbl
26. Ptpn6 leads to Kit
27. Ptpn6 leads to Crk
28. Dok1 leads to Dok1 (dashed line)
29. Dok1 leads to Src
30. Dok1 leads to Rasa1
31. Tec -- Dok1
32. Tec -- Lyn
33. Tec leads to Lyn
34. Jak2 -- Grb10
35. Jak2 leads to Stat1
36. Grb10 leads to Akt1
37. Akt1 leads to Bad
38. Stat1 leads to Hck
39. Stat1 leads to Stat5b
40. Rps6ka1 leads to Mitf
41. Mitf leads to Mitf
42. Mitf leads to Ep300
43. Mapk1 leads to Mitf
44. Stat3 leads to Stat5a

Also drawn, without a connecting line: Sh3kbp1

Gene products (67): Grb7, Pik3r1, Pik3r2, Shc1, Csf2rb, Grb2, Socs6, Socs4, Socs5, Cish, Cltc, Crk, Src, Plce1, Jak2, Grap, Ptpru, Stap1, Prkca, Plcg1, Stat1, Stat5a, Stat5b, Pik3cg, Sh2b2, Grb10, Akt1, Tec, Lyn, Dok1, Ptpn6, Ptpn11, Epor, Rps6ka1, Mitf, Mapk1, Abl1, Inpp5d, Fgr, Hck, Yes1, Rasa1, Fes, Crkl, Cbl, Socs1, Vav1, Vav2, Matk, Bad, Sos1, Ep300, Fyn, Prkcb, Hras, Raf1, Spred2, Spred1, Sh3kbp1, Cblb, Tnfrsf10b, Btk, Kit, Kitl, Map2k1, Stat3, Mpdz

Diagram labels: Accession Number: NetPath 6; cellmap:6; Receptor; CY->PM; Ligand; Molecule in the pathway; Proteins in a complex interaction; Enzyme complex; Molecular association; (Protein-protein interaction); Reaction through unknown mechanisms/molecules; Autophosphorlation; Acetylation; Deacetylation; Glycosylation; Methylation; Demethylation; Palmitoylation; Phosphorylation; Dephosphorylation; Proteolytic cleavage; Sumoylation; Desumoylation; Ubiquitination; Deubiquitination; Activation; Inhibition; Recruitment; Control; Translocation; Cytoplasm; Extracellular; Endosome; Endoplasmic reticulum; Golgi apparatus; Mitochondrion; Nucleus; Plasma Membrane